Skp2 (MGI:MGI:1351663)
Organism: Mus musculus
Type: Gene Ontology causal activity model

Annotated activities:
- Skp2 acts causally upstream of or within G1/S transition of mitotic cell cycle [direct assay: PMID 10790373]
- Skp2 acts causally upstream of or within ubiquitin-dependent protein catabolic process [direct assay: PMID 10790373]
- Skp2 acts causally upstream of or within positive regulation of protein polyubiquitination [direct assay: PMID 23277542]
- Skp2 acts causally upstream of or within protein polyubiquitination (input Phb2) [direct assay: PMID 17785450]
- Skp2 acts causally upstream of or within regulation of apoptotic process [sequence orthology: PMID 23277542]
- Skp2 acts causally upstream of or within G2/M transition of mitotic cell cycle (occurs in fibroblast) [genetic interaction: PMID 19056892]
- Skp2 acts causally upstream of or within regulation of cell cycle [physical interaction: PMID 10790373]
- Skp2 acts causally upstream of or within positive regulation of intracellular estrogen receptor signaling pathway [genetic interaction: PMID 17785450]
- Skp2 has protein binding; input Cul1 [physical interaction: PMID 19398581]
- Skp2 has protein binding; input Phb2 [physical interaction: PMID 17785450]
- Skp2 has protein binding; input Myc [physical interaction: PMID 23277542]
- Skp2 has protein binding; input Skp1 [physical interaction: PMID 19398581]
- Skp2 has protein binding; input Rbx1 [physical interaction: PMID 19398581]
Other statements:
- Skp2 (part of SCF ubiquitin ligase complex) [direct assay: PMID 17785450]